Curated chemical-gene interactions, Comparative Toxicogenomics Database
Organism: Nilaparvata lugens

The compound results in increased expression of mRNA:
- ABCA1, ABCA2, ABCC3, ABCC5, ABCD1, ABCE1, ABCF1, ABCF2, ABCG3, ABCG4, ABCG5 (PMID 32370222)

The compound results in decreased expression of mRNA:
- ABCD3, ABCH1 (PMID 32370222)

Effects on cell and tissue processes:
- [the compound results in decreased response to insecticide] which results in increased positive regulation of monooxygenase activity, in Body Regions (PMID 30765055)
- the compound results in decreased response to insecticide, in Body Regions (PMID 30765055)
- [the compound results in decreased response to insecticide] which results in decreased expression of CYP301A1 mRNA, in Body Regions (PMID 30765055)
- [the compound results in decreased response to insecticide] which results in decreased expression of DIB mRNA, in Body Regions (PMID 30765055)
- [the compound results in decreased response to insecticide] which results in decreased susceptibility to the compound, in Body Regions (PMID 30765055)
- [the compound results in decreased response to insecticide] which results in decreased susceptibility to cycloxaprid, in Body Regions (PMID 30765055)
- [the compound results in decreased response to insecticide] which results in decreased susceptibility to dinotefuran, in Body Regions (PMID 30765055)
- [the compound results in decreased response to insecticide] which results in decreased susceptibility to ethofenprox, in Body Regions (PMID 30765055)
- [the compound results in decreased response to insecticide] which results in decreased susceptibility to imidacloprid, in Body Regions (PMID 30765055)
- [the compound results in decreased response to insecticide] which results in decreased susceptibility to isoprocarb, in Body Regions (PMID 30765055)
- [the compound results in decreased response to insecticide] which results in decreased susceptibility to nitenpyram, in Body Regions (PMID 30765055)
- [the compound results in decreased response to insecticide] which results in decreased susceptibility to sulfoxaflor, in Body Regions (PMID 30765055)
- [the compound results in decreased response to insecticide] which results in decreased susceptibility to thiacloprid, in Body Regions (PMID 30765055)
- [the compound results in decreased response to insecticide] which results in decreased susceptibility to Thiamethoxam, in Body Regions (PMID 30765055)
- [nitenpyram results in decreased response to insecticide] which results in decreased susceptibility to the compound (PMID 31153474)
- Piperonyl Butoxide inhibits the reaction [the compound results in decreased response to insecticide], in Body Regions (PMID 30765055)
- [sulfoxaflor results in decreased response to insecticide] which results in decreased susceptibility to the compound, in Tissues (PMID 30488546)

Compound: clothianidin (MeSH C480342)
